# SgaR regulon

Organism: Streptococcus pyogenes M1 GAS
Source: RegPrecise 3
Regulator type: Transcription factor
Regulation mode: repressor
Size: 9 genes in 2 operons
Method: comparative genomics reconstruction; positions are relative to the first gene's start codon

Regulated operons:
Operon sgaT-sgaB-sgaC-sgaH-sgaU-sgaE-SPy0180-sgaR
  Site: AACACTTCTTTGTGTG at -110 (score 5)
  sgaT (SPy0174): Ascorbate-specific PTS system, EIIC component
  sgaB (SPy0175): Ascorbate-specific PTS system, EIIB component (EC 2.7.1.69)
  sgaC (SPy0176): Ascorbate-specific PTS system, EIIA component (EC 2.7.1.-)
  sgaH (SPy0177): 3-keto-L-gulonate 6-phosphate decarboxylase
  sgaU (SPy0178): L-xylulose 5-phosphate 3-epimerase (EC 5.1.3.-)
  sgaE (SPy0179): L-ribulose-5-phosphate 4-epimerase (EC 5.1.3.4)
  SPy0180: Hypothetical protein
  sgaR (SPy0181): Ascorbate utilization transcriptional regulator SgaR, BglG family
Operon sgaG
  Site: AACACAGATCTGTGTG at -95 (score 5.6)
  sgaG (SPy0182): Predicted L-ascorbate-6-phosphate lactonase (EC 3.1.1.-)

Biological process: Ascorbate utilization
Effector: HPr, phosphocarrier protein; SgaB, ascorbate-specific PTS system EIIB component
Regulator family: BglG
Regulator locus tag: SPy0181
Regulog: SgaR - Streptococcaceae
